Nsg1-Glur2-Grip1 complex
Rattus norvegicus, CORUM

The results indicate that NEEP21-RIP1 binding is crucial for GluR2-AMPAR sorting through endosomes and their recruitment to the plasma membrane.

Functions: intracellular protein transport; protein targeting; protein transport; endocytosis; plasma membrane
Cell line: brain
Purification: coimmunoprecipitation; pull down
Reference: PMID 16037816

Subunits (3):
- Grip1 (glutamate receptor interacting protein 1): Glutamate receptor-interacting protein 1
- Gria2 (glutamate ionotropic receptor AMPA type subunit 2): Glutamate receptor 2
- Nsg1 (neuronal vesicle trafficking associated 1): Neuron-specific protein family member 1
